Saccharomyces cerevisiae S288C: enzymatic reactions outside pathways, EC 5.2

Source: YeastCyc

Reactions:
- a [protein]-L-proline (ω = 180) <=> a [protein]-L-proline (ω = 0) (EC 5.2.1.8; PEPTIDYLPROLYL-ISOMERASE-RXN)
   enzyme: peptidyl-prolyl cis-trans isomerase (PPIase), encoded by FPR2 (YDR519W), FPR1 (YNL135C), FPR3 (YML074C), FPR4 (YLR449W)
   enzyme: peptidylprolyl isomerase, encoded by CPR4 (YCR069W), CPR2 (YHR057C), RRD1 (YIL153W)
   enzyme: cyclophilin, encoded by CPR8 (YNR028W), CPR3 (YML078W), CPR1 (YDR155C)
   enzyme: cyclophilin 40, encoded by CPR6 (YLR216C), CPR7 (YJR032W)
   enzyme: peptidyl-prolyl cis-trans isomerase, encoded by ESS1 (YJR017C)
   enzyme: Resistant to Rapamycin Deletion, encoded by RRD2 (YPL152W)
   enzyme: cyclophilin D, encoded by CPR5 (YDR304C)
